Organism: Homo sapiens

Receptors in cell-cell communication lists:
1. LTB4R2 (Leukotriene B4 receptor 2): listed by MEBOCOST, MetaLinksDB; metabolite receptor; metabolite activation

Ligand: 12S-HHT